PPP1R10: innate immunity interactions
Curated in InnateDB. Organism: Homo sapiens.

- ISG15 interacts with PPP1R10 (physical association). affinity chromatography technology, PMID 16009940; unspecified method, epithelial cell, cervical cancer cell line, PMID 16009940
- PPP1R10 interacts with Stat3 (physical association). pull down, epithelial cell, embryonic kidney cell line, PMID 24013128
- ZFP41 interacts with PPP1R10 (physical association). anti tag coimmunoprecipitation, epithelial cell, embryonic kidney cell line, PMID 26186194